Molecular alterations and biomarkers in colorectal cancer
Molecular alterations and biomarkers in colorectal cancer. William M. Grady, et al. Toxicol Pathol. ;42(1):124-139. PMC3947043, F2

EGFR forms a homodimer after ligand activation, which results in phosphorylation/activation of the intra-cellular kinase domain and a cascade of downstream signaling including activation of the Ras/Raf/MAPK and phosphoinositol-3-kinase (PI3K) pathways that are associated with cell growth, differentiation, survival, and invasion. Monoclonal antibodies used to treat patients with metastatic colorectal cancer including cetuximab and panitumumab bind to the extracellular portion of EGFR and inhibit signaling in some patients. Activating mutations in KRAS occur in ∼40% of colorectal cancers and are thought to confer resistance to these drugs by bypassing the need for upstream EGFR signals. Activating mutations in BRAF – the direct downstream effector of KRAS – occur in ∼10% of colorectal cancers and also probably confer resistance to anti-EGFR monoclonal antibodies. Emerging evidence supports an additional role of oncogenic aberrations in the PI3K pathway in cetuximab and panitumumab resistance. Modified from Pritchard and Grady(Pritchard and Grady)
